Receptor: IL15RA
Organism: Homo sapiens
Protein name: Interleukin-15 receptor subunit alpha

Ligands in cell-cell communication lists:
1. IL15 (Interleukin-15): listed by Baccin 2019 (via LIANA), CellCall (via LIANA), CellPhoneDB (via LIANA), CellTalkDB, ConnectomeDB2025, EMBRACE (via LIANA), Guide to Pharmacology (via LIANA), HPMR (via LIANA), Kirouac 2010 (via LIANA), LRdb, NicheNet v1, NicheNet v2, OmniPath ligrecextra, Pavlicev 2017, Qiao 2014, Ramilowski 2015, connectomeDB2020, iTALK; secreted ligand; literature supported; stimulation; cytokine; PMID 15265897, 7641685, 16284400, 17643103, 17709786, 23331499, 19710453, 23104097, 10903799, 17145710, 8530383
2. Glycerol: listed by MetaLinksDB; metabolite binding; score 800
3. Polyethylene glycol: listed by MetaLinksDB; metabolite binding; score 800
4. interleukin 15 (IL15): listed by Kirouac 2010